PA1438 regulon
Pseudomonas aeruginosa PAO1, Abasy Atlas

Regulator gene: two-component sensor

Repressed targets (2):
- PA1438, two-component sensor: strong evidence
- PA1437, two-component response regulator: strong evidence
